Regulon: BioQ regulon
Organism: Mycobacterium vanbaalenii PYR-1
Source: RegPrecise 3
Regulator type: Transcription factor
Regulation mode: repressor
Size: 4 genes in 3 operons
Method: comparative genomics reconstruction; positions are relative to the first gene's start codon
Biological process: Biotin biosynthesis
Effector: Biotin
Regulator family: TetR
Regulator locus tag: Mvan_2792
Regulog: BioQ - Actinomycetales

Regulated operons:
Operon bioF-bioD
  Site: CCTGAACGGTGTTTAAT at -109 (score 5.4)
  bioF (Mvan_2789): 8-amino-7-oxononanoate synthase
  bioD (Mvan_2790): dethiobiotin synthetase
Operon bioB
  Site: CCTGAACGGTGTTCAAT at -62 (score 5.9)
  bioB (Mvan_2793): biotin synthase
Operon bioQ
  Site: ATTGAACACCGTTCAGG at -30 (score 5.9)
  bioQ (Mvan_2792): biotin repressor, TetR family
